# Isocitrate dehydrogenase [NADP] cytoplasmic (gene IDH1, UniProt O75874, HMDBP00898, locus 2q33.3); also called Cytosolic NADP-isocitrate dehydrogenase, IDH, IDP, NADP(+)-specific ICDH, Oxalosuccinate decarboxylase

Organism: Homo sapiens
EC: 1.1.1.42, 1.1.1.-
Location: Cytoplasm; Peroxisome
General function: Involved in magnesium ion binding
Domains: Iso_dh (PF00180)

## Reactions
reaction R00267 (experimental data)
reaction R00268 (experimental data)
reaction R01899 (experimental data)

## Pathways
2-Oxocarboxylic acid metabolism (map01210); Citrate cycle (TCA cycle) (map00020); Glutathione metabolism (map00480); Peroxisome (map04146); The oncogenic action of 2-hydroxyglutarate (SMP02291); The oncogenic action of D-2-hydroxyglutarate in  Hydroxygluaricaciduria (SMP02359); The Oncogenic Action of Fumarate (SMP02295); The oncogenic action of L-2-hydroxyglutarate in  Hydroxygluaricaciduria (SMP02358); The Oncogenic Action of Succinate (SMP02292); Warburg Effect (SMP00654)

## Associated metabolites
Isocitric acid; Oxalosuccinic acid; Carbon dioxide; Oxoglutaric acid; NADPH; NADP; Magnesium; Manganese; Hydrogen Ion

## Gene Ontology
Biological process: response to oxidative stress; 2-oxoglutarate metabolic process; cellular lipid metabolic process; tricarboxylic acid cycle; isocitrate metabolic process; glutathione metabolic process; glyoxylate cycle; NADPH regeneration
Cellular component: cytosol; mitochondrion; peroxisomal matrix
Function: isocitrate dehydrogenase (nadp+) activity; cation binding; metal ion binding; binding; nucleotide binding; catalytic activity; magnesium ion binding; oxidoreductase activity; nad or nadh binding; isocitrate dehydrogenase activity; oxidoreductase activity, acting on ch-oh group of donors; ion binding; oxidoreductase activity, acting on the ch-oh group of donors, nad or nadp as acceptor
Molecular function: NAD binding; magnesium ion binding; isocitrate dehydrogenase (NADP+) activity
Process: cellular metabolic process; organic acid metabolic process; oxoacid metabolic process; carboxylic acid metabolic process; oxidation reduction; metabolic process; isocitrate metabolic process

## References
PMID 15489334, PMID 19608861, PMID 11230166, PMID 17974005, PMID 16959974, PMID 9866202, PMID 10521434, PMID 15173171, PMID 19935646, PMID 18772396, PMID 19117336